Organism: Mycobacterium marinum (strain ATCC BAA-535 / M)

Sub-pathway: (R)-pantoate from 3-methyl-2-oxobutanoate
Step 1 of 2: 3-methyl-2-oxobutanoate hydroxymethyltransferase, gene panB (MMAR_3299), UniProt B2HHM7, EC 2.1.2.11
  (6R)-5,10-methylene-5,6,7,8-tetrahydrofolate + 3-methyl-2-oxobutanoate + H2O = 2-dehydropantoate + (6S)-5,6,7,8-tetrahydrofolate [RHEA:11824]
  Cofactors: Mg(2+)
  Location: Cytoplasm
  Function: Catalyzes the reversible reaction in which hydroxymethyl group from 5,10-methylenetetrahydrofolate is transferred onto alpha-ketoisovalerate to form ketopantoate.
  Evidence for the pathway: by sequence model

Pathway: (R)-pantothenate biosynthesis (cofactor biosynthesis) in Mycobacterium marinum (strain ATCC BAA-535 / M).
